A glycan

Properties:
Mass: 835.7 (Ser)
Composition: (Gal)2 (GalNAc)1 (GlcA)1 (Xyl)1 (Ser)1

Reactions:
UDP-N-acetyl-D-galactosamine + G00157 <=> UDP + G00158 (R05929, EC 2.4.1.174)
UDP-D-glucuronate + G00158 <=> UDP + G00159 (R05931, EC 2.4.1.226)

Pathways:
Glycosaminoglycan biosynthesis - chondroitin sulfate / dermatan sulfate (map00532)
Metabolic pathways (map01100)

Modules:
Glycosaminoglycan biosynthesis, chondroitin sulfate backbone (M00058)

The glycan described above: (Gal)2 (GalNAc)1 (GlcA)1 (Xyl)1 (Ser)1
KEGG glycan G00158

Cross-references:
CCSD
GlyTouCan: G40609EP
JCGGDB: JCGG-STR017750
